Automatic matches of the figure's words to Homo sapiens gene names (unchecked): PIK3R5, SLC2A4RG, PIK3R3, PIK3CG, RAC1, CDC42, PIK3CA, RAC2, PIK3R4, ROCK1, PIK3CD, ROCK2, UTS2, RAC3, RHOG, RHOD, PIK3CB, PIK3R6

Caption: A hypothetical outline of chemokine signaling cascade relayed by the urotensinergic system inducing cell migration. Illustration of a pathophysiological situation involving directional migration/invasion of cells expressing UT in response to a urotensin II (UII) gradient concentration. It is proposed that mobile high-affinity UT coupled to both Gαi/o and Gα13 is activated by a low concentration of UII, would promote the formation of protrusions and adhesions at the front of the cell through PI3K/PIP3/GEF/Rac/Cdc42 signaling cascade. At the back of the migrating cell, concomitant activation of G13, likely allows actomyosin contraction via the Rho/ROCK/MLCK pathway. To favor cell progression toward the emission source of UII, mobile or engaged UT coupled to Gi/o in lipid rafts may activate proteins responsible for the formation and maturation of focal adhesions composed of αv integrins and vinculin. Together, this pleiotropic UT associated signaling events represents a prototypic chemokine-mediated mechanism shared by P2.58 GPCRs allowing chemotactic migration. Cdc42, cell division control protein 42; GEF, guanine nucleotide exchange factor; MAP1A, microtubule-associated protein 1A; MLCK, myosin light-chain kinase; PI3K, phosphatidylinositol-3 kinase; PIP3, phosphatidylinositol 4,5-trisphosphate; ROCK, rho-associated protein kinase [from Ref. ()].
Paper: The G Protein-Coupled Receptor UT of the Neuropeptide Urotensin II Displays Structural and Functional Chemokine Features. Hélène Castel, et al. Front Endocrinol (Lausanne). 2017;8:76. PMC5403833, F3
Pathway figure: Hypothetical outline of chemokine signaling cascade relayed by the urotensinergic system inducing cell migration
